# Schimke immunoosseous dysplasia
KEGG disease H00580
Category: Congenital malformation

Schimke immunoosseous dysplasia is an autosomal recessive disorder characterized by spondyloepiphyseal dysplasia resulting in a short-trunk disproportionate dwarfism, T cell immunodeficiency, and progressive nephropathy with focal segmental glomerulosclerosis.

[Genes]
* SMARCAL1 (SNF2 related chromatin remodeling annealing helicase 1)

[Classification]
* Human diseases in ICD-11 classification > 04 Diseases of the immune system > Primary immunodeficiencies > 4A01  Primary immunodeficiencies due to disorders of adaptive immunity

[Cross-references]
* ICD-11: 4A01.32
* MeSH: C536629
* OMIM: 242900

[References]
* Baradaran-Heravi A et al. Schimke Immunoosseous Dysplasia GeneReviews (1993)
* Hunter KB et al. Schimke immunoosseous dysplasia: defining skeletal features. Eur J Pediatr 169:801-11 (2010) doi:10.1007/s00431-009-1115-9
